salicylaldehyde isonicotinoyl hydrazone
Homo sapiens, Comparative Toxicogenomics Database, MeSH C413684

Salicylaldehyde isonicotinoyl hydrazone analog results in increased activity of protein:
- CASP3, CASP7, CASP8, CASP9 (PMID 22521999)

Salicylaldehyde isonicotinoyl hydrazone analog results in increased expression of protein:
- ANXA5 (PMID 22521999)

Effects on cell and tissue processes:
- salicylaldehyde isonicotinoyl hydrazone results in increased cell death, in Retina, Epithelial Cells, Tumor Cells, Cultured (PMID 18835041)
